HMGA1 (high mobility group AT-hook 1)
Homo sapiens, CollecTRI

Content: signed transcription factor to target gene interactions collected from curated and text-mined resources

Activated targets (23):
- CCNB2 (cyclin B2): TFactS; PMID 19223528
- CD44 (CD44 molecule (IN blood group)): ExTRI, GEREDB, NTNU curated, TRRUST; PMID 10657993, 15901130
- CDC25A (cell division cycle 25A): ExTRI, GEREDB, TRRUST; PMID 19633359, 22249617
- CRYAB (crystallin alpha B): ExTRI, GEREDB, TRRUST; PMID 17723105
- CSF2 (colony stimulating factor 2): CytReg, ExTRI; PMID 8934574
- CXCL1 (C-X-C motif chemokine ligand 1): CytReg, ExTRI, TRRUST; PMID 11112786, 7479086
- CXCL12 (C-X-C motif chemokine ligand 12): CytReg; PMID 25453873
- FGL1 (fibrinogen like 1): TFactS; PMID 19304666
- HLA-DRA (major histocompatibility complex, class II, DR alpha): ExTRI, GEREDB; PMID 7629508, 9823775
- IFNB1 (interferon beta 1): CytReg, ExTRI; PMID 1330326, 7972056, 8374955, 8934574, 8986808
- IL10 (interleukin 10): CytReg, ExTRI; PMID 16256199
- IL15 (interleukin 15): GEREDB; PMID 15735694
- KITLG (KIT ligand): SIGNOR; PMID 15378028
- KL (klotho): ExTRI, TRRUST; PMID 15378028
- LY6E (lymphocyte antigen 6 family member E): ExTRI, NTNU curated; PMID 10395674, 9746780
- POU1F1 (POU class 1 homeobox 1): TRRUST; PMID 22199144
- PSEN2 (presenilin 2): GEREDB; PMID 12718095, 12761578
- PTGS2 (prostaglandin-endoperoxide synthase 2): ExTRI, TRRUST; PMID 17483309, 22898640, 9710122
- RHO (rhodopsin): ExTRI, GEREDB; PMID 11007889, 15755872
- SELE (selectin E): ExTRI, NTNU curated; PMID 10090829, 7520524, 7523851, 9016563
- SLC2A3 (solute carrier family 2 member 3): ExTRI, SIGNOR, TRRUST; PMID 22706202
- STAT3 (signal transducer and activator of transcription 3): ExTRI, NTNU curated; PMID 19074878
- TWIST1 (twist family bHLH transcription factor 1): ExTRI, NTNU curated, TRRUST; PMID 22276142

Repressed targets (5):
- BRCA1 (BRCA1 DNA repair associated): ExTRI, TRRUST; PMID 12640109, 16007157
- CCNE1 (cyclin E1): ExTRI, GEREDB; PMID 17877762, 23229232
- IL4 (interleukin 4): ExTRI, GEREDB; PMID 7559428, 8284217, 8986808
- XPA (XPA, DNA damage recognition and repair factor): ExTRI, TRRUST; PMID 17616660
- CDH1 (cadherin 1): ExTRI, TRRUST; PMID 22276142

Targets with no sign in the literature, counted as activated by default (46):
- RB1 (RB transcriptional corepressor 1): ExTRI; PMID 17877762
- TP53 (tumor protein p53): TRRUST; PMID 20335021
- BAX (BCL2 associated X, apoptosis regulator): ExTRI; PMID 16341121
- HMGCS2 (3-hydroxy-3-methylglutaryl-CoA synthase 2): ExTRI; PMID 18212049
- RBP4 (retinol binding protein 4): ExTRI; PMID 19389484
- GSTM1 (glutathione S-transferase mu 1): ExTRI; PMID 11906180, 12907668
- CYBB (cytochrome b-245 beta chain): ExTRI; PMID 1530615, 8422257
- SP1 (Sp1 transcription factor): TRRUST; PMID 20335021
- hsa-miR-137-3p: ExTRI; PMID 23201162
- IGF2 (insulin like growth factor 2): ExTRI; PMID 18212049
- MMP9 (matrix metallopeptidase 9): ExTRI; PMID 22207709
- NFATC2 (nuclear factor of activated T cells 2): ExTRI; PMID 8284217
- LEP (leptin): ExTRI; PMID 11259597, 19633359
- HBB (hemoglobin subunit beta): ExTRI; PMID 9883803
- PRKAA1 (protein kinase AMP-activated catalytic subunit alpha 1): ExTRI; PMID 22706202
- IL2 (interleukin 2): CytReg, ExTRI; PMID 10706706, 10848593, 8896456, 8934574
- FCGRT (Fc gamma receptor and transporter): ExTRI; PMID 8896456
- IGF1R (insulin like growth factor 1 receptor): ExTRI; PMID 20335021
- IL1B (interleukin 1 beta): ExTRI, TRRUST; PMID 14630716, 15901130
- BCL2 (BCL2 apoptosis regulator): ExTRI; PMID 20530667
- HAND1 (heart and neural crest derivatives expressed 1): ExTRI; PMID 19060921
- CDC6 (cell division cycle 6): GEREDB; PMID 19633359
- MMP2 (matrix metallopeptidase 2): ExTRI; PMID 19903768
- CDKN1A (cyclin dependent kinase inhibitor 1A): ExTRI; PMID 16341121
- CD28 (CD28 molecule): ExTRI; PMID 8934574
- CXCL14 (C-X-C motif chemokine ligand 14): ExTRI; PMID 7479086
- CCND1 (cyclin D1): ExTRI; PMID 17510394
- SLC26A3 (solute carrier family 26 member 3): ExTRI; PMID 9823775
- SPI1 (Spi-1 proto-oncogene): ExTRI; PMID 11124259
- HMGA1 (high mobility group AT-hook 1): ExTRI; PMID 15378028, 16007157, 17510387, 18670638, 20335021, 21336378, 22389255
- IGF1 (insulin like growth factor 1): ExTRI; PMID 18212049
- IL2RA (interleukin 2 receptor subunit alpha): ExTRI; PMID 7862168
- FMNL2 (formin like 2): ExTRI; PMID 23201162
- KRAS (KRas proto-oncogene, GTPase): ExTRI; PMID 17510387
- BTK (Bruton tyrosine kinase): ExTRI; PMID 15378028
- IFNG (interferon gamma): ExTRI, GEREDB; PMID 15710911, 7629508
- RAG2 (recombination activating 2): ExTRI, GEREDB, TRRUST; PMID 15713121
- TAT (tyrosine aminotransferase): ExTRI; PMID 23392246
- PCNA (proliferating cell nuclear antigen): ExTRI; PMID 23229232
- PIK3R1 (phosphoinositide-3-kinase regulatory subunit 1): ExTRI; PMID 17178855
- NOS2 (nitric oxide synthase 2): ExTRI, NTNU curated; PMID 10085153, 11056164, 14630716, 18279675, 18937643
- LIN28A (lin-28 RNA binding posttranscriptional regulator A): ExTRI; PMID 23166588
- GATA1 (GATA binding protein 1): GEREDB, NTNU curated; PMID 12824305
- INSR (insulin receptor): ExTRI, GEREDB, TRRUST; PMID 11156965, 12665574, 16707431, 17434141, 17510394, 20335021, 20975707, 22355763
- SMARCA4 (SWI/SNF related BAF chromatin remodeling complex subunit ATPase 4): ExTRI; PMID 17723105
- COL1A2 (collagen type I alpha 2 chain): ExTRI; PMID 9388234
